Pathway: IMP biosynthesis via de novo pathway
Organism: Bos taurus (Bovine)

Class: Purine metabolism

Sub-pathway: 5-amino-1-(5-phospho-D-ribosyl)imidazole-4-carboxamide from 5-amino-1-(5-phospho-D-ribosyl)imidazole-4-carboxylate
Step 2 of 2: Adenylosuccinate lyase, gene ADSL, UniProt A3KN12, EC 4.3.2.2
  N(6)-(1,2-dicarboxyethyl)-AMP = fumarate + AMP [RHEA:16853]
  (2S)-2-[5-amino-1-(5-phospho-beta-D-ribosyl)imidazole-4-carboxamido]succinate = 5-amino-1-(5-phospho-beta-D-ribosyl)imidazole-4-carboxamide + fumarate [RHEA:23920]
  Function: Catalyzes two non-sequential steps in de novo AMP synthesis: converts (S)-2-(5-amino-1-(5-phospho-D-ribosyl)imidazole-4-carboxamido)succinate (SAICAR) to fumarate plus 5-amino-1-(5-phospho-D-ribosyl)imidazole-4-carboxamide, and thereby also contributes to de novo IMP synthesis, and converts succinyladenosine monophosphate (SAMP) to AMP and fumarate.

Sub-pathway: 5-formamido-1-(5-phospho-D-ribosyl)imidazole-4-carboxamide from 5-amino-1-(5-phospho-D-ribosyl)imidazole-4-carboxamide (10-formyl THF route)
Step 1 of 1: Bifunctional purine biosynthesis protein ATIC, gene ATIC, UniProt Q0VCK0, EC 2.1.2.3, 3.5.4.10
  (6R)-10-formyltetrahydrofolate + 5-amino-1-(5-phospho-beta-D-ribosyl)imidazole-4-carboxamide => 5-formamido-1-(5-phospho-D-ribosyl)imidazole-4-carboxamide + (6S)-5,6,7,8-tetrahydrofolate [RHEA:22192]
  10-formyldihydrofolate + 5-amino-1-(5-phospho-beta-D-ribosyl)imidazole-4-carboxamide => 5-formamido-1-(5-phospho-D-ribosyl)imidazole-4-carboxamide + 7,8-dihydrofolate [RHEA:59144]
  5-formamido-1-(5-phospho-D-ribosyl)imidazole-4-carboxamide => IMP + H2O [RHEA:18445]
  Regulation: AMP and XMP inhibit AICAR formyltransferase activity.
  Location: Cytoplasm, cytosol
  Evidence for the pathway: by similarity

Sub-pathway: IMP from 5-formamido-1-(5-phospho-D-ribosyl)imidazole-4-carboxamide
Step 1 of 1: Bifunctional purine biosynthesis protein ATIC, gene ATIC, UniProt Q0VCK0, EC 2.1.2.3, 3.5.4.10
  (6R)-10-formyltetrahydrofolate + 5-amino-1-(5-phospho-beta-D-ribosyl)imidazole-4-carboxamide => 5-formamido-1-(5-phospho-D-ribosyl)imidazole-4-carboxamide + (6S)-5,6,7,8-tetrahydrofolate [RHEA:22192]
  10-formyldihydrofolate + 5-amino-1-(5-phospho-beta-D-ribosyl)imidazole-4-carboxamide => 5-formamido-1-(5-phospho-D-ribosyl)imidazole-4-carboxamide + 7,8-dihydrofolate [RHEA:59144]
  5-formamido-1-(5-phospho-D-ribosyl)imidazole-4-carboxamide => IMP + H2O [RHEA:18445]
  Regulation: AMP and XMP inhibit AICAR formyltransferase activity.
  Location: Cytoplasm, cytosol
  Evidence for the pathway: by similarity

Sub-pathway: N(1)-(5-phospho-D-ribosyl)glycinamide from 5-phospho-alpha-D-ribose 1-diphosphate
Step 2 of 2: Trifunctional purine biosynthetic protein adenosine-3, gene GART, UniProt Q59A32, EC 6.3.4.13, 6.3.3.1, 2.1.2.2
  5-phospho-beta-D-ribosylamine + glycine + ATP => N(1)-(5-phospho-beta-D-ribosyl)glycinamide + ADP + phosphate + H(+) [RHEA:17453]
  2-formamido-N(1)-(5-O-phospho-beta-D-ribosyl)acetamidine + ATP => 5-amino-1-(5-phospho-beta-D-ribosyl)imidazole + ADP + phosphate + H(+) [RHEA:23032]
  N(1)-(5-phospho-beta-D-ribosyl)glycinamide + (6R)-10-formyltetrahydrofolate => N(2)-formyl-N(1)-(5-phospho-beta-D-ribosyl)glycinamide + (6S)-5,6,7,8-tetrahydrofolate + H(+) [RHEA:15053]
  Cofactors: Mg(2+), Mn(2+)
  Function: Trifunctional enzyme that catalyzes three distinct reactions as part of the 'de novo' inosine monophosphate biosynthetic pathway.
  Evidence for the pathway: by similarity

Sub-pathway: N(2)-formyl-N(1)-(5-phospho-D-ribosyl)glycinamide from N(1)-(5-phospho-D-ribosyl)glycinamide (10-formyl THF route)
Step 1 of 1: Trifunctional purine biosynthetic protein adenosine-3, gene GART, UniProt Q59A32, EC 6.3.4.13, 6.3.3.1, 2.1.2.2
  5-phospho-beta-D-ribosylamine + glycine + ATP => N(1)-(5-phospho-beta-D-ribosyl)glycinamide + ADP + phosphate + H(+) [RHEA:17453]
  2-formamido-N(1)-(5-O-phospho-beta-D-ribosyl)acetamidine + ATP => 5-amino-1-(5-phospho-beta-D-ribosyl)imidazole + ADP + phosphate + H(+) [RHEA:23032]
  N(1)-(5-phospho-beta-D-ribosyl)glycinamide + (6R)-10-formyltetrahydrofolate => N(2)-formyl-N(1)-(5-phospho-beta-D-ribosyl)glycinamide + (6S)-5,6,7,8-tetrahydrofolate + H(+) [RHEA:15053]
  Cofactors: Mg(2+), Mn(2+)
  Function: Trifunctional enzyme that catalyzes three distinct reactions as part of the 'de novo' inosine monophosphate biosynthetic pathway.
  Evidence for the pathway: by similarity

Sub-pathway: 5-amino-1-(5-phospho-D-ribosyl)imidazole from N(2)-formyl-N(1)-(5-phospho-D-ribosyl)glycinamide
Step 2 of 2: Trifunctional purine biosynthetic protein adenosine-3, gene GART, UniProt Q59A32, EC 6.3.4.13, 6.3.3.1, 2.1.2.2
  5-phospho-beta-D-ribosylamine + glycine + ATP => N(1)-(5-phospho-beta-D-ribosyl)glycinamide + ADP + phosphate + H(+) [RHEA:17453]
  2-formamido-N(1)-(5-O-phospho-beta-D-ribosyl)acetamidine + ATP => 5-amino-1-(5-phospho-beta-D-ribosyl)imidazole + ADP + phosphate + H(+) [RHEA:23032]
  N(1)-(5-phospho-beta-D-ribosyl)glycinamide + (6R)-10-formyltetrahydrofolate => N(2)-formyl-N(1)-(5-phospho-beta-D-ribosyl)glycinamide + (6S)-5,6,7,8-tetrahydrofolate + H(+) [RHEA:15053]
  Cofactors: Mg(2+), Mn(2+)
  Function: Trifunctional enzyme that catalyzes three distinct reactions as part of the 'de novo' inosine monophosphate biosynthetic pathway.
  Evidence for the pathway: by similarity
